Pathway figure: Yeast Ras/PKA pathway
Paper: Ras Protein/cAMP-dependent Protein Kinase Signaling Is Negatively Regulated by a Deubiquitinating Enzyme, Ubp3, in Yeast. Yang Li, et al. J Biol Chem. 2013 Apr 19;288(16):11358-11365. PMC3630878, FIGURE 1
Candidate Homo sapiens genes, from OCR of the figure and alias matching: KRAS, NRAS, PRKACA, PRKAR2A, RASA1, PRKAR1B, PRKACG, PRKAR1A, HRAS, PRKAR2B, PRKACB

Caption: The Yeast Ras/PKA pathway. See text for explanations.
